Text mining of the figure suggests these Homo sapiens genes: KRAS, SHOC2, BRAF, RAF1, MAP2K1, RGL2, MAP2K2, ARAF, SOS1
Text mining of the figure suggests these Mus musculus genes: Kras, Shoc2, Braf, Raf1, Map2k1, Rgl2, Map2k2, Araf, Sos1

Caption: Protein subnetworks of Ras (the query protein) with Raf and ERK1/2. The subnetworks were generated by Cytoscape software. ERK1/2, extracellular signal-regulated kinase 1/2. KRAS, GTPase KRas; BRAF, serine/threonine-protein kinase B-raf; MAP2K, dual specificity mitogen-activated protein kinase kinase; SHOC2, leucine-rich repeat protein SHOC-2; RAF1, RAF proto-oncogene serine/threonine-protein kinase; ARAF, serine/threonine-protein kinase A-Raf; SOS1, son of sevenless homolog 1; RGL2, DELLA protein RGL2.
Paper: Inhibition of the Ras/Raf/extracellular signal-regulated kinase 1/2 signaling pathway by compounds of natural origin for possible treatment of spinal cord injury: An in silico approach. Shilei Yan, et al. Exp Ther Med. 2018 Mar;15(3):2860-2868. PMC5795380, F1
Pathway figure: Protein subnetworks of Ras (the query protein) with Raf and ERK1/2
